A lipid-related gene of Homo sapiens (LIPID MAPS Proteome Database).

EC Number: 1.14.19.-
Summary: The protein encoded by this gene is a member of the fatty acid desaturase (FADS) gene family. Desaturase enzymes regulate unsaturation of fatty acids through the introduction of double bonds between defined carbons of the fatty acyl chain. FADS family members are considered fusion products composed of an N-terminal cytochrome b5-like domain and a C-terminal multiple membrane-spanning desaturase portion, both of which are characterized by conserved histidine motifs. This gene is clustered with family members at 11q12-q13.1; this cluster is thought to have arisen evolutionarily from gene duplication based on its similar exon/intron organization. Alternative splicing results in multiple transcript variants encoding different isoforms. [provided by RefSeq, Jul 2013]
Function: Component of a lipid metabolic pathway that catalyzes biosynthesis of highly unsaturated fatty acids (HUFA) from precursor essential polyunsaturated fatty acids (PUFA) linoleic acid (LA) (18:2n-6) and alpha-linolenic acid (ALA) (18:3n-3). Catalyzes the first and rate limiting step in this pathway which is the desaturation of LA (18:2n-6) and ALA (18:3n-3) into gamma- linoleic acid (GLA) (18:3n-6) and stearidonic acid (18:4n-3) respectively and other desaturation steps. Highly unsaturated fatty acids (HUFA) play pivotal roles in many biological functions. It catalizes as well the introduction of a cis double bond in palmitate to produce the mono-unsaturated fatty acid sapienate, the most abundant fatty acid in sebum.
Induction: Repressed by dietary highly unsaturated fatty acids.
Pathway: Lipid metabolism; polyunsaturated fatty acid biosynthesis.
Similarity: Belongs to the fatty acid desaturase family.
Similarity: Contains 1 cytochrome b5 heme-binding domain.
Subcellular Location: Endoplasmic reticulum membrane {ECO
Tissue Specificity: Expressed in a wide array of tissues, highest expression is found in liver followed by brain, lung, heart, and retina. A lower level is found in breast tumor when compared with normal tissues; lowest levels were found in patients with poor prognostic index. {ECO
KEGG pathways: PPAR signaling pathway
BioCyc pathways: oleate biosynthesis II (animals)
Reactome pathways: alpha-linolenic acid (ALA) metabolism; Linoleic acid (LA) metabolism
GO function: heme binding (IEA); iron ion binding (IEA); stearoyl-CoA 9-desaturase activity (IEA)
GO process: alpha-linolenic acid metabolic process (TAS); linoleic acid metabolic process (TAS); small molecule metabolic process (TAS); unsaturated fatty acid biosynthetic process (TAS); unsaturated fatty acid metabolic process (TAS)
GO component: endoplasmic reticulum membrane (TAS); integral component of plasma membrane (TAS); membrane (IDA)
Domains: Cytochrome b5-like heme/steroid binding domain; Fatty acid desaturase, type 1; Fatty acid/sphingolipid desaturase

Name of this entry: FADS2, fatty acid desaturase 2 (Homo sapiens).